Insights into MiRNA Regulation of the Human Glycome
Insights into MiRNA Regulation of the Human Glycome. Brian T. Kasper, et al. Biochem Biophys Res Commun. ;445(4):774-779. PMC4015186, F3

A schematic illustration of the glycogenes involved in the terminal modification processing steps leading to (A) polyLacNAc structures and (B) sialosides. Pathway is annotated as in . “Highly regulated” glycogenes are denoted with an asterisk (*).
